Pyridoxine 5'-phosphate biosynthesis in Enterobacter agglomerans (Erwinia herbicola) (Pantoea agglomerans)

Class: Cofactor biosynthesis

Sub-pathway: pyridoxine 5'-phosphate from D-erythrose 4-phosphate
Step 4 of 5: 4-hydroxythreonine-4-phosphate dehydrogenase, gene pdxA, UniProt Q47824, EC 1.1.1.262
  4-(phosphooxy)-L-threonine + NAD(+) = 3-amino-2-oxopropyl phosphate + CO2 + NADH [RHEA:32275]
  Cofactors: Zn(2+), Mg(2+), Co(2+)
  Location: Cytoplasm
